# minor extracellular serine protease Vpr
KEGG ortholog K14647
Symbol: vpr
EC: 3.4.21.-

Functional classification:
- KEGG Orthology (KO) > Brite Hierarchies > Protein families: metabolism > Peptidases and inhibitors
- KEGG Orthology (KO) > Brite Hierarchies > Protein families: genetic information processing > Chaperones and folding catalysts
- Peptidases and inhibitors > Serine peptidases > Family S8: subtilisin family
- Chaperones and folding catalysts > Intramolecular chaperones > Subtilisin family

Genes in model organisms:
- Bacillus subtilis subsp. subtilis 168: vpr

Cross-references:
- COG: COG1404

References:
- Sloma A et al. Cloning and characterization of the gene for an additional extracellular serine protease of Bacillus subtilis. J Bacteriol 173:6889-95 (1991) PMID:1938892
